Protein farnesyltransferase

Organism: Arabidopsis thaliana
Cofactors: Zinc (II) ion

Reactions catalysed
Farnesyl pyrophosphate + a Protein-cysteine => Pyrophosphate + S-Farnesyl protein

Subunits
Protein farnesyltransferase/geranylgeranyltransferase type-1 subunit alpha (FTA, UniProt Q9LX33), EC 2.5.1.58, 2.5.1.59. Essential subunit of both the farnesyltransferase and the geranylgeranyltransferase complex. Contributes to the transfer of a farnesyl or geranylgeranyl moiety from farnesyl or geranylgeranyl diphosphate to a cysteine at the fourth position from the C-terminus of several proteins having the C-terminal sequence Cys-aliphatic-aliphatic-X.
Protein farnesyltransferase subunit beta (FTB, UniProt Q38920), EC 2.5.1.58. Catalyzes the transfer of a farnesyl moiety from farnesyl diphosphate to a cysteine at the fourth position from the C-terminus of several proteins having the C-terminal sequence Cys-aliphatic-aliphatic-X (CaaX). The beta subunit is responsible for peptide-binding.